IMP biosynthesis via de novo pathway in Pectobacterium atrosepticum (strain SCRI 1043 / ATCC BAA-672) (Erwinia carotovora subsp. atroseptica)

Class: Purine metabolism

Sub-pathway: 5-amino-1-(5-phospho-D-ribosyl)imidazole-4-carboxamide from 5-amino-1-(5-phospho-D-ribosyl)imidazole-4-carboxylate
Step 1 of 2: Phosphoribosylaminoimidazole-succinocarboxamide synthase, gene purC (ECA1264), UniProt Q6D7R1, EC 6.3.2.6
  5-amino-1-(5-phospho-D-ribosyl)imidazole-4-carboxylate + L-aspartate + ATP = (2S)-2-[5-amino-1-(5-phospho-beta-D-ribosyl)imidazole-4-carboxamido]succinate + ADP + phosphate + 2 H(+) [RHEA:22628]
  Evidence for the pathway: by sequence model

Sub-pathway: 5-formamido-1-(5-phospho-D-ribosyl)imidazole-4-carboxamide from 5-amino-1-(5-phospho-D-ribosyl)imidazole-4-carboxamide (10-formyl THF route)
Step 1 of 1: Bifunctional purine biosynthesis protein PurH, gene purH (ECA0241), UniProt Q6DAL2, EC 2.1.2.3, 3.5.4.10
  (6R)-10-formyltetrahydrofolate + 5-amino-1-(5-phospho-beta-D-ribosyl)imidazole-4-carboxamide = 5-formamido-1-(5-phospho-D-ribosyl)imidazole-4-carboxamide + (6S)-5,6,7,8-tetrahydrofolate [RHEA:22192]
  IMP + H2O = 5-formamido-1-(5-phospho-D-ribosyl)imidazole-4-carboxamide [RHEA:18445]
  Evidence for the pathway: by sequence model

Sub-pathway: IMP from 5-formamido-1-(5-phospho-D-ribosyl)imidazole-4-carboxamide
Step 1 of 1: Bifunctional purine biosynthesis protein PurH, gene purH (ECA0241), UniProt Q6DAL2, EC 2.1.2.3, 3.5.4.10
  (6R)-10-formyltetrahydrofolate + 5-amino-1-(5-phospho-beta-D-ribosyl)imidazole-4-carboxamide = 5-formamido-1-(5-phospho-D-ribosyl)imidazole-4-carboxamide + (6S)-5,6,7,8-tetrahydrofolate [RHEA:22192]
  IMP + H2O = 5-formamido-1-(5-phospho-D-ribosyl)imidazole-4-carboxamide [RHEA:18445]
  Evidence for the pathway: by sequence model

Sub-pathway: N(2)-formyl-N(1)-(5-phospho-D-ribosyl)glycinamide from N(1)-(5-phospho-D-ribosyl)glycinamide (formate route)
Step 1 of 1: Formate-dependent phosphoribosylglycinamide formyltransferase, gene purT (ECA2477), UniProt Q6D4B6, EC 6.3.1.21
  N(1)-(5-phospho-beta-D-ribosyl)glycinamide + formate + ATP => N(2)-formyl-N(1)-(5-phospho-beta-D-ribosyl)glycinamide + ADP + phosphate + H(+) [RHEA:24829]
  Evidence for the pathway: by sequence model

Sub-pathway: 5-amino-1-(5-phospho-D-ribosyl)imidazole from N(2)-formyl-N(1)-(5-phospho-D-ribosyl)glycinamide
Step 1 of 2: Phosphoribosylformylglycinamidine synthase, gene purL (ECA3258), UniProt Q6D238, EC 6.3.5.3
  N(2)-formyl-N(1)-(5-phospho-beta-D-ribosyl)glycinamide + L-glutamine + ATP + H2O = 2-formamido-N(1)-(5-O-phospho-beta-D-ribosyl)acetamidine + L-glutamate + ADP + phosphate + H(+) [RHEA:17129]
  Location: Cytoplasm
  Evidence for the pathway: by sequence model
Step 2 of 2: Phosphoribosylformylglycinamidine cyclo-ligase, gene purM (ECA1254), UniProt Q6D7S1, EC 6.3.3.1
  2-formamido-N(1)-(5-O-phospho-beta-D-ribosyl)acetamidine + ATP = 5-amino-1-(5-phospho-beta-D-ribosyl)imidazole + ADP + phosphate + H(+) [RHEA:23032]
  Location: Cytoplasm
  Evidence for the pathway: by sequence model
